Phosphoinositide 3 kinase (pi3k)/protein kinase B (Akt) signalling pathway
Inhibition of mtor in kidney cancer. A. Kapoor. Curr Oncol. 2009 May;16(Suppl 1):S33-S39. PMC2687803, F1

The phosphoinositide 3 kinase (pi3k)/protein kinase B (Akt) signalling pathway . pip2 = phosphatidylinositol (4,5)-bisphosphate; pip3 = phosphatidylinositol (3,4,5)-trisphosphate; pten = phosphatase and tensin homolog.
